# flotillin
Organism: Homo sapiens
Source: HGNC, functional category of intercellular communication
Parent category: intracellular intercellular related

Members (2):
- FLOT1, FLOT2